A compound

[Properties]
* Formula: C21H34O6
* Exact mass: 382.2355
* Mol weight: 382.49

Name of this compound: Sarcostin
KEGG compound C17770

[Cross-references]
* CAS: 18607-76-6
* PubChem: 96024089
* ChEBI: 81323
* J-GLOBAL: J14.208E
